hydroxypyruvic acid
Rattus norvegicus, Comparative Toxicogenomics Database, MeSH C012375

Interactions in context:
- [Disulfiram results in decreased activity of ALDH2 protein] which results in increased susceptibility to hydroxypyruvic acid (PMID 21376711)
- CAT protein results in decreased susceptibility to hydroxypyruvic acid (PMID 21376711)
